Diglucosyl-diacylglycerol biosynthesis in Staphylococcus aureus (strain MRSA252)

Class: Glycolipid metabolism

Member: UTP--glucose-1-phosphate uridylyltransferase, gene gtaB (SAR2579), UniProt Q6GDU6, EC 2.7.7.9
  alpha-D-glucose 1-phosphate + UTP + H(+) = UDP-alpha-D-glucose + diphosphate [RHEA:19889]
Member: Phosphoglucomutase, gene pgcA (SAR2576), UniProt Q6GDU9, EC 5.4.2.2
  alpha-D-glucose 1-phosphate = alpha-D-glucose 6-phosphate [RHEA:23536]
  Cofactors: Mg(2+)
  Function: Catalyzes the interconversion between glucose-6-phosphate and alpha-glucose-1-phosphate. This is the first step in the biosynthesis of diglucosyl-diacylglycerol (Glc2-DAG), i.e. the predominant glycolipid found in the S.aureus membrane, which is also used as a membrane anchor for lipoteichoic acid (LTA) (By similarity).
Member: Processive diacylglycerol beta-glucosyltransferase, gene ugtP (SAR0987), UniProt Q6GI67, EC 2.4.1.315
  a 1,2-diacyl-3-O-(beta-D-glucopyranosyl)-sn-glycerol + UDP-alpha-D-glucose = a 1,2-diacyl-3-O-(beta-D-Glc-(1->6)-beta-D-Glc)-sn-glycerol + UDP + H(+) [RHEA:39031]
  a 1,2-diacyl-sn-glycerol + UDP-alpha-D-glucose = a 1,2-diacyl-3-O-(beta-D-glucopyranosyl)-sn-glycerol + UDP + H(+) [RHEA:17285]
  Location: Cell membrane
  Function: Processive glucosyltransferase involved in the biosynthesis of both the bilayer- and non-bilayer-forming membrane glucolipids. Is able to successively transfer two glucosyl residues to diacylglycerol (DAG), thereby catalyzing the formation of beta-monoglucosyl-DAG (3-O-(beta-D-glucopyranosyl)-1,2-diacyl-sn-glycerol) and beta-diglucosyl-DAG (3-O-(beta-D-glucopyranosyl-beta-(1->6)-D-glucopyranosyl)-1,2-diacyl-sn-glycerol). Beta-diglucosyl-DAG is the predominant glycolipid found in Bacillales and is also used as a membrane anchor for lipoteichoic acid (LTA).
  Evidence for the pathway: by sequence model
